MNXR167473: reaction in the MetaNetX namespace

Reaction: a fatty acid (MNXM1371144) + a 1,3-diacylglycerol (MNXM728235) = a triacylglycerol (MNXM732992) + H2O (WATER)
Not balanced or not checked.
Compounds:
- a fatty acid (MNXM1371144; chebi:28868), CO2*, charge -1, SMILES [*]C(=O)[O-]
- a 1,3-diacylglycerol (MNXM728235; chebi:47777), C5H6O5*2, charge 0, SMILES [*]C(=O)OCC(O)COC([*])=O
- a triacylglycerol (MNXM732992; chebi:17855), C6H5O6*3, charge 0, SMILES [*]C(=O)OCC(COC([*])=O)OC([*])=O
- H2O (WATER; mnx:WATER), H2O, charge 0, SMILES [H]O[H]

The same reaction in each source database:
- Rhea 38495: a triacylglycerol + H2O = a 1,3-diacylglycerol + a fatty acid + H(+)
